L-asparagine biosynthesis in Streptococcus pneumoniae (strain ATCC BAA-255 / R6)

Class: Amino-acid biosynthesis

Sub-pathway: L-asparagine from L-aspartate (ammonia route)
Step 1 of 1: Aspartate--ammonia ligase, gene asnA (spr1785), UniProt Q8CWN8, EC 6.3.1.1
  L-aspartate + NH4(+) + ATP = L-asparagine + AMP + diphosphate + H(+) [RHEA:11372]
  Location: Cytoplasm
  Evidence for the pathway: by sequence model
